Raf Family Is a Milestone in Deciphering the Ras-Mediated Intracellular Signaling Pathway
Discovery of Raf Family Is a Milestone in Deciphering the Ras-Mediated Intracellular Signaling Pathway. Jingtong Zhao, et al. Int J Mol Sci. 2022 May;23(9):5158. PMC9101324, F5

Functional properties of different RAF inhibitors. The upper part shows the effect of RAF inhibitors on monomeric RAF kinases; the lower part shows the effect of RAF inhibitors on dimeric RAF kinases. The first and second generations of Raf inhibitors lead to paradoxical activation in dimeric kinases. The inhibitor binds to one protomer within an RAF dimer, causing conformational change and decreasing the affinity of the inhibitor for the other protomer, as well as substantial transactivation of this protomer (dotted arrow), resulting in higher downstream signaling activation. The third generations of Pan-Raf inhibitors bind to monomeric and dimeric kinases with similar affinity. The third generation of paradox breakers disrupt the B-Raf dimer interface and specifically inhibit B-Raf dimerization but not C-Raf homodimerization, although they bind to C-Raf. INH: inhibitor. RAF designates any isoforms of Raf.
